Regulator: PPM1G
Type: protein
Organism: Homo sapiens
Identifier: O15355
Protein name: Protein phosphatase 1G

Targets:
1. PPM1G up-regulates the activity of CDKN1B by dephosphorylation at Thr198. PMID 27822412
2. PPM1G stabilizes SNRPN by dephosphorylation. PMID 17984321
3. PPM1G down-regulates the activity of ATM by dephosphorylation. PMID 22361354
4. PPM1G down-regulates the activity of SRSF3 by dephosphorylation. PMID 34290239
5. PPM1G down-regulates the activity of USP7 by dephosphorylation. PMID 22361354
6. PPM1G destabilizes USP7 by dephosphorylation at Ser18. PMID 22361354